Olfr1367 (MGI:MGI:3031201)
Organism: Mus musculus
Type: Gene Ontology causal activity model

Annotated activities:
- Or2b28 acts causally upstream of or within sensory perception of smell [PMID 14611657]
- Or2b28 acts causally upstream of or within G protein-coupled receptor signaling pathway [PMID 14611657]
- Or2b28 has olfactory receptor activity [PMID 14611657]
Other statements:
- Or2b28 (located in membrane) [PMID 14611657]